L-glutamate biosynthesis IV

Organisms with evidence: Arabidopsis thaliana
Source: PlantCyc 17.0

Identifier: GLUGLNSYN-PWY
Pathway class: L-glutamate Biosynthesis
Part of: ammonia assimilation cycle I

Summary:
Glutamate synthase (glutamine-oxoglutarate aminotransferase, GOGAT) is an important enzyme involved in ammonia (nitrogen) assimilation. Arabidopsis, like many other plants, has both NADH-dependent and Ferredoxin-dependent GOGAT (Fd-GOGAT). The ferredoxin-dependent GOGAT is the predominant form found in Arabidopsis (glutamate biosynthesis V).

Steps:
1. L-glutamine + 2-oxoglutarate + NADH + H+ => 2 L-glutamate + NAD+ (EC 1.4.1.14; GLUTAMATE-SYNTHASE-NADH-RXN)
   enzyme: glutamate synthase (NADH-dependent) [Lupinus angustifolius], gene not recorded; inhibited by L-aspartate (competitive), oxaloacetate (competitive), NAD+ (competitive), L-glutamate (competitive), L-asparagine (competitive); evidence: PMID 21790, 12231780, 15501908, 8453303. Note: There are two isoforms of glutamate synthase in plants, the ferredoxin- and NADH-dependent glutamate synthases. The two isoforms are distributed in different tissues and at different developmental stages[PMID 12231780, 15501908]. The NADH-dependent isoform was characterized from lupin root nodules. Studies of the homologous enzyme in alfalfa indicate that the NADH-dependent isoform plays a central role in the assimilation of symbiotically fixed nitrogen into amino acids in root nodules.
